RHEA:51324: (8Z,11Z,14Z)-eicosatrienoate + O2 = (8R)-hydroperoxy-(9E,11Z,14Z)-eicosatrienoate

Participants:
- (8Z,11Z,14Z)-eicosatrienoate [all-cis-icosa-8,11,14-trienoate]: CHEBI:71589; formula C20H33O2, charge -1; SMILES CCCCC/C=C\C/C=C\C/C=C\CCCCCCC(=O)[O-]
- O2 [dioxygen]: CHEBI:15379; formula O2, charge 0; SMILES O=O
- (8R)-hydroperoxy-(9E,11Z,14Z)-eicosatrienoate [(8R,9E,11Z,14Z)-8-hydroperoxyicosatrienoate]: CHEBI:134051; formula C20H33O4, charge -1; SMILES CCCCC/C=C\C/C=C\C=C\[C@@H](CCCCCCC(=O)[O-])OO
Reaction SMILES (left to right): CCCCC/C=C\C/C=C\C/C=C\CCCCCCC(=O)[O-].O=O>>CCCCC/C=C\C/C=C\C=C\[C@@H](CCCCCCC(=O)[O-])OO
Status: approved, chemically balanced.

Enzymes curated in Swiss-Prot (1 proteins, 1 organisms):
- Plexaura homomalla (Black sea rod): Allene oxide synthase-lipoxygenase protein (O16025; physiological direction left-to-right; curator inference; PMID:10559269)

Literature: PMID:10559269
